Automatic matches of the figure's words to Homo sapiens gene names (unchecked): MT-CO1, AKR1B1, HPGDS

Caption: An overview of PG biosynthesis, receptors, and downstream signalling pathways. Arachidonic acid (AA) is released from membrane phospholipids via the actions of cytosolic PLA2 (cPLA2) following various stimuli and then metabolised to PGH2 by COXs (COX‐1 and COX‐2). PGH2 is unstable and subsequently converted into PGs, that is, PGD2, PGE2, PGF2α, PGI2, and TXA2 by the actions of their synthases PGDS (LPGDS and HPGDS), PGES (mPGES‐1, mPGES‐2, and cPGES), PGFS (AKR1B1 and PGFS/ABR1C3), PGIS, and TXAS, respectively. PGs bind to their receptors and activate different downstream signalling pathways. PGD2 receptors, DP1 and DP2, activate the cAMP and PI3K pathways, respectively, while DP2 also represses the cAMP pathway. PGE2 receptors EP2 and EP4 activate both cAMP and PI3K pathways, EP1 activates PKC and Ca2+ pathways, and EP3 deactivates the cAMP pathway. Both PGF2α receptor FP and TXA2 receptor TP activate PKC and Ca2+ pathways, whereas PGI2 receptor IP triggers activation of cAMP signalling. On the other hand, non‐steroidal anti‐inflammatory drugs (NSAIDs) inhibit AA biosynthesis of all PGs by targeting COX‐1 and/or COX‐2
Paper: Non‐steroidal anti‐inflammatory drugs, prostaglandins, and COVID‐19. Calum T. Robb, et al. Br J Pharmacol. 2020 Nov;177(21):4899-4920. PMC7405053, F1
Pathway figure: An overview of PG biosynthesis, receptors, and downstream signalling pathways
